Events in order:
1. Molecular initiating event: Activation, AhR [molecular level]
2. Key event: Altered gene expression, NF-kB dependent Interleukin-6 pathway [molecular level]
3. Key event: Increased, Interleukin-6 production [cellular level]
4. Key event: Increase, Reactive oxygen species [cellular level]
5. Key event: Increased, DNA damage and mutation [cellular level]
6. Adverse outcome: Lung cancer [organ level]

Name: Aryl hydrocarbon receptor activation leading to lung cancer through IL-6 toxicity pathway
Adverse outcome pathway 416, AOP-Wiki. Short name: AHR activation leading to lung cancer via IL-6 tox path

Evidence for chemical initiation (Activation, AhR):
The AHR can be activated by several structurally diverse chemicals, but binds preferentially to planar halogenated aromatic hydrocarbons and polycyclic aromatic hydrocarbons. Dioxin-like compounds (DLCs), which include polychlorinated dibenzo-p-dioxins (PCDDs), polychlorinated dibenzofurans (PCDFs) and certain polychlorinated biphenyls (PCBs), are among the most potent AHR ligands[38]. Only a subset of PCDD, PCDF and PCB congeners has been shown to bind to the AHR and cause toxic effects to those elicited by TCDD. Until recently, TCDD was considered to be the most potent DLC in birds[39]; however, recent reports indicate that 2,3,4,7,8-pentachlorodibenzofuran (PeCDF) is more potent than TCDD in some species of birds.[40][13][41][21][42][43] When screened for their ability to induce aryl hydrocarbon hydroxylase (AHH) activity, dioxins with chlorine atoms at a minimum of three out of the four lateral ring positions, and with at least one non-chlorinated ring position are the most active[44]. Of the dioxin-like PCBs, non-ortho congeners are the most toxicologically active, while mono-ortho PCBs are generally less potent[45][9]. Chlorine substitution at ortho positions increases the energetic costs of assuming the coplanar conformation required for binding to the AHR [45]. Thus, a smaller proportion of mono-ortho PCB molecules are able to bind to the AHR and elicit toxic effects, resulting in reduced potency of these congeners. Other PCB congeners, such as di-ortho substituted PCBs, are very weak AHR agonists and do not likely contribute to dioxin-like effects [9].
- Contrary to studies of birds and mammals, even the most potent mono-ortho PCBs bind to AhRs of fishes with very low affinity, if at all (Abnet et al 1999; Doering et al 2014; 2015; Eisner et al 2016; Van den Berg et al 1998).
The role of the AHR in mediating the toxic effects of planar hydrophobic contaminants has been well studied, however the endogenous role of the AHR is less clear [1]. Some endogenous and natural substances, including prostaglandin PGG2 and the tryptophan derivatives indole-3-carbinol, 6-formylindolo[3,2-b]carbazole (FICZ) and kynurenic acid can bind to and activate the AHR. [6][46][47][48][49] The AHR is thought to have important endogenous roles in reproduction, liver and heart development, cardiovascular function, immune function and cell cycle regulation [50][38][51][52][53][54][46][55][56][57] and activation of the AHR by DLCs may therefore adversely affect these processes.